Pathway figure: LINC02381 effect on Wnt signaling pathway
Paper: Long Noncoding RNA LOC400043 (LINC02381) Inhibits Gastric Cancer Progression Through Regulating Wnt Signaling Pathway. Meisam Jafarzadeh, et al. Front Oncol. 2020;10:562253. PMC7645048, FIGURE 7
Automatic matches of the figure's words to Homo sapiens gene names (unchecked): CTNNB1, LINC02381, APC

Caption: Schematic representation of LINC02381 effect on Wnt signaling pathway. LINC02381 functions as a competitive endogenous RNA (CeRNA) by sponging miR-21, miR-590, and miR-27a. LINC02381 and Wnt inhibitor genes are targets of miR-21, miR-590, and miR-27a. These miRNAs, by inhibiting expression of Wnt inhibitors, enhance the activation of Wnt signaling. LINC02381 competitively binds these miRNAs, resulting in increased expression of target genes (Wnt inhibitors) that prevents Wnt activation.
